Organism: Homo sapiens

Components:
- VCP (Transitional endoplasmic reticulum ATPase, UniProt P55072), 6 copies
- NPLOC4 (Nuclear protein localization protein 4 homolog, UniProt Q8TAT6), 1 copy
- UFD1 (Ubiquitin recognition factor in ER-associated degradation protein 1, UniProt Q92890), 1 copy
- FAF2 (FAS-associated factor 2, UniProt Q96CS3)

EC: 3.6.4.6
Rhea reactions: RHEA:13065
PDB structures: 5B6C
Evidence: biological system reconstruction evidence based on inference from background scientific knowledge used in manual assertion (ECO:0005547)
References: PMID 22232657, PMID 35408984, PMID 36825201, PMID 28819009

Complex: VCP-NPL4-UFD1-FAF2 AAA ATPase complex
Complex Portal accession: CPX-8104
Also called: VCP-NPL4-UFD1-UBXN8 AAA ATPase complex

A type II AAA ATPase that is involved in the dislocation/extraction step of its substrate proteins from cellular structures or multiprotein complexes into the cytosol where they are largely degraded by the proteasome. The complex target proteins include the GTPase-activating protein-binding proteins GBP1/2 (Q13283/Q9UN86) leading to their extraction from, and the subsequent efficient clearance of, heat-induced stress granules.

Properties: VCP has two AAA domains, D1 and D2 that form two stacked hexameric rings with a central channel. Substrate proteins are unfolded, or stripped from partners or membranes, by inserting them into the D1 pore and threading them through the central channel followed by ejection from the D2 pore. The active hexamer is in a stair-case configuration that enables threading to be driven by a hand-over-hand mechanism in which ATP hydrolysis in the subunit at the bottom of the VCP spiral triggers the detachment of this subunit from the spiral and induces its reattachment to the substrate peptide at the top. The UFD1-NPL4 adapter recruits substrate proteins and initiates their threading through the VCP channel with additional accessory adapters enabling binding to specific substrates. Binding of UFD1-NPL4 induces an asymmetry in the p97 hexamer such that only one of the vacant p97 N-terminal domains interacts tightly with FAF2. FAF2 inserts into the cytosolic leaflet of the ER membrane via a hydrophobic hairpin loop and can also partition into the mitochondrial membrane.

Gene Ontology: ATP binding (GO:0005524); VCP-NPL4-UFD1 AAA ATPase complex (GO:0034098); polyubiquitin modification-dependent protein binding (GO:0031593); ATPase complex (GO:1904949); ATP hydrolysis activity (GO:0016887); ERAD pathway (GO:0036503)